# Putative transposase InsL for insertion sequence element IS186A (insL1, b0016, UniProt P0CF91)

Organism: Escherichia coli K-12 MG1655
General function: transposition, DNA-mediated
Specific function: Involved in the transposition of the insertion sequence IS186.

## Gene Ontology
Function: DNA binding; transposase activity; transposition, DNA-mediated